Compound: Cefpirome
KEGG compound C11199
Also called: HR 810

## Properties
  Formula: C22H22N6O5S2
  Exact mass: 514.1093
  Mol weight: 514.58

## Comment
  Same as: D07649

## Cross-references
  CAS: 84957-29-9
  PubChem: 13380
  ChEBI: 3503
  NIKKAJI: J32.848K
